SynGO synapse annotation of Syt7
GO-CAM causal activity model. Organism: Rattus norvegicus.
Rationale: In the context of initial functional studies on the role of synaptotagmin-7 in Ca-dependent release, the authors characterize the subcellular localization of the protein. Sugita et al develop an antibody recognizing the connecting sequence between the N-terminus and the C2A domain of synaptotagmin- 7. By utilizing the antibody to study the tissue distribution of the protein, the authors detect multiple isoforms in different brain regions and show that expression increases in development-dependent manner (Fig 3). Immunocytochemical analysis by light microscopy shows enhanced expression of the protein in mossy fiber terminals and brain stem neurons. Immuno-EM of hippocampal neurons suggests plasma membrane localization of the protein. This observation is supported by monitoring the distribution of the protein during subcellular fractionation of rat brain, which shows strong enrichment of synaptotagmin 7 isoforms in fractions enriched in plasma membranes and conspicuous absence of signal in the synaptic vesicle fraction. (Fig. 4-5) In addition, expression of long, short or truncated isoforms (identified by genomic analysis, Fig. 2) as GFP-tagged proteins in PC12 cells shows clear localization to the plasma membrane (Fig. 6) 1/2/2018 Pim - Based on the known transmembrane topology of the protein, the "integral component of ... membrane" term was chosen.. Experimental description: Experimental Procedures A rat brain cDNA-library was screened with cDNA probes from synaptotagmin VII as described (Li et al., 1995a), leading to the isolation of multiple cDNA clones with different combinations of alternatively spliced inserts.
Gene products: Syt7

Annotated activities:
1. activity of Syt7 [cell fractionation, cell-based assay, confocal microscopy, electron microscopy, immunodetection assay, microscopy, qualitative western immunoblotting: PMID 11395007]
   occurs in: presynaptic membrane (part of brainstem) [PMID 11395007]

2. activity of Syt7 [cell fractionation, cell-based assay, confocal microscopy, electron microscopy, immunodetection assay, microscopy, qualitative western immunoblotting: PMID 11395007]
   occurs in: presynaptic membrane (part of hippocampal formation) [PMID 11395007]

3. activity of Syt7 [cell fractionation, cell-based assay, confocal microscopy, electron microscopy, immunodetection assay, microscopy, qualitative western immunoblotting: PMID 11395007]
   occurs in: presynaptic membrane (part of hippocampal mossy fiber to CA3 synapse) [PMID 11395007]